Organism: Homo sapiens

Regulation collected from pathway and interaction resources:
1. MYC (Myc proto-oncogene protein) regulates transcription of [this gene product] [HTRIdb; PMID 18414489]

Intercellular roles and location: intracellular

Target: CZIB
Identifier: Q9NWV4
Protein name: CXXC motif containing zinc binding protein